Reaction: (3S,6S)-6-isopropenyl-3-methyloxepan-2-one = (5R)-6-Hydroxy-5-isopropenyl-2-methylhexanoate
Not balanced or not checked.
Compounds:
- (3S,6S)-6-isopropenyl-3-methyloxepan-2-one (MNXM5372; chebi:64231), C10H16O2, charge 0, SMILES C=C(C)[C@@H]1CC[C@H](C)C(=O)OC1
- (5R)-6-Hydroxy-5-isopropenyl-2-methylhexanoate (MNXM8453; chebi:241), C10H18O3, charge 0, SMILES C=C(C)[C@@H](CO)CCC(C)C(=O)O

The same reaction in each source database:
- ModelSEED: (3S,6R)-6-Isopropenyl-3-methyl-2-oxo-oxepanone = (5R)-6-Hydroxy-5-isopropenyl-2-methylhexanoate

Names: isopropenylmethyloxepan-2-one lactonohydrolase; R06391; monoterpene epsilon-lactone hydrolase
EC numbers: 3.1.1.83 (monoterpene epsilon-lactone hydrolase)
Source identifiers: ModelSEED rxn04257
MetaNetX MNXR149554
